# PLXND1
Organism: Homo sapiens
Protein name: Plexin-D1

Ligands in cell-cell communication lists:
- SEMA3E (Semaphorin-3E): listed by Baccin 2019 (via LIANA), CellChatDB (via LIANA), CellChatDB v2, CellPhoneDB (via LIANA), CellPhoneDB v5, CellTalkDB, Cellinker (via LIANA), ConnectomeDB2025, EMBRACE (via LIANA), HPMR (via LIANA), ICELLNET v2, LIANA consensus, LRdb, NicheNet v1, NicheNet v2, OmniPath ligrecextra, Ramilowski 2015, Raredon 2019, connectomeDB2020, iTALK; SEMA3 signalling; secreted signaling; Signaling by Semaphorin; ligand-receptor; Semaphorin; secreted ligand; literature supported; stimulation; Semaphorins; PMID 22325954, 21724832, 20664171, 15550623, 19887479, 17318185, 26633812
- SEMA4A (Semaphorin-4A): listed by Baccin 2019 (via LIANA), CellPhoneDB (via LIANA), CellPhoneDB v5, CellTalkDB, Cellinker (via LIANA), ConnectomeDB2025, EMBRACE (via LIANA), ICELLNET (via LIANA), ICELLNET v2, LIANA consensus, LRdb, NicheNet v2, OmniPath ligrecextra, Ramilowski 2015, connectomeDB2020, iTALK; Signaling by Semaphorin; ligand-receptor; Semaphorin; plasma membrane ligand; literature supported; PMID 22325954, 11245885, 17318185, 22442441, 26633812
- SEMA3C (Semaphorin-3C): listed by Baccin 2019 (via LIANA), CellChatDB (via LIANA), CellChatDB v2, CellTalkDB, Cellinker (via LIANA), ConnectomeDB2025, EMBRACE (via LIANA), LRdb, NicheNet v2, OmniPath ligrecextra, Ramilowski 2015, connectomeDB2020, iTALK; SEMA3 signalling; secreted signaling; secreted ligand; literature supported; PMID 27533782, 15239958, 26194913, 27439112
- SEMA3D (Semaphorin-3D): listed by CellTalkDB, ConnectomeDB2025, LIANA consensus, NicheNet v2; inferred from the human pair; PMID 31163177, 26243191, 27799363
- CD14 (Monocyte differentiation antigen CD14): listed by Cellinker (via LIANA), NicheNet v2
- SEMA3G (Semaphorin-3G): listed by ConnectomeDB2025; inferred from the human pair; PMID 27880905